Reaction: a quinone + methanol + H2O = Reduced-Quinones + O2 + methane
Mass and charge balanced.

The same reaction in each source database:
- ModelSEED: O2 + Methane + Reduced-Quinones = H2O + Methanol + Quinones

Names: methane,quinol:oxygen oxidoreductase; RXN-12219.c; methane monooxygenase (particulate); RXN-12219.e
EC numbers: 1.14.18.3 (methane monooxygenase (particulate))
Source identifiers: ModelSEED rxn22537, ModelSEED rxn22583
MetaNetX MNXR176315
